Organism: Hahella chejuensis (strain KCTC 2396)

Sub-pathway: (S)-tetrahydrodipicolinate from L-aspartate
Step 4 of 4: 4-hydroxy-tetrahydrodipicolinate reductase, gene dapB (HCH_01226), UniProt Q2SMM6, EC 1.17.1.8
  (S)-2,3,4,5-tetrahydrodipicolinate + NAD(+) + H2O = (2S,4S)-4-hydroxy-2,3,4,5-tetrahydrodipicolinate + NADH + H(+) [RHEA:35323]
  (S)-2,3,4,5-tetrahydrodipicolinate + NADP(+) + H2O = (2S,4S)-4-hydroxy-2,3,4,5-tetrahydrodipicolinate + NADPH + H(+) [RHEA:35331]
  Location: Cytoplasm
  Function: Catalyzes the conversion of 4-hydroxy-tetrahydrodipicolinate (HTPA) to tetrahydrodipicolinate.
  Evidence for the pathway: by sequence model

Sub-pathway: LL-2,6-diaminopimelate from (S)-tetrahydrodipicolinate (succinylase route)
Step 3 of 3: Succinyl-diaminopimelate desuccinylase, gene dapE (HCH_05260), UniProt Q2SBP0, EC 3.5.1.18
  N-succinyl-(2S,6S)-2,6-diaminopimelate + H2O = (2S,6S)-2,6-diaminopimelate + succinate [RHEA:22608]
  Cofactors: Zn(2+), Co(2+)
  Function: Catalyzes the hydrolysis of N-succinyl-L,L-diaminopimelic acid (SDAP), forming succinate and LL-2,6-diaminopimelate (DAP), an intermediate involved in the bacterial biosynthesis of lysine and meso-diaminopimelic acid, an essential component of bacterial cell walls.
  Evidence for the pathway: by sequence model

Sub-pathway: DL-2,6-diaminopimelate from LL-2,6-diaminopimelate
Step 1 of 1: Diaminopimelate epimerase, gene dapF (HCH_00298), UniProt Q2SQ64, EC 5.1.1.7
  (2S,6S)-2,6-diaminopimelate = meso-2,6-diaminopimelate [RHEA:15393]
  Location: Cytoplasm
  Evidence for the pathway: by sequence model

Pathway: L-lysine biosynthesis via DAP pathway (amino-acid biosynthesis) in Hahella chejuensis (strain KCTC 2396).
